A compound

## Properties
  Formula: C21H24N2O2
  Exact mass: 336.1838
  Mol weight: 336.43

## Reactions
  Vindoline + this compound <=> 3',4'-Anhydrovinblastine (R05858)
  Dehydrosecodine <=> this compound (R13347, EC 5.5.1.37)

## Pathways
  Indole alkaloid biosynthesis (map00901)
  Biosynthesis of alkaloids derived from shikimate pathway (map01063)
  Metabolic pathways (map01100)
  Biosynthesis of secondary metabolites (map01110)

## Modules
  Vinblastine biosynthesis, geissoschizine => vinblastine (M00965)

## Classification
  Phytochemical compounds > Alkaloids > Alkaloids derived from tryptophan and anthranilic acid > Indole alkaloids

The compound described above: Catharanthine
KEGG compound C09107

## Cross-references
  CAS: 2468-21-5
  PubChem: 11299
  ChEBI: 3469
  KNApSAcK: C00001704
  J-GLOBAL: J15.154H
